(2E,9Z)-hexadecadienoyl-[ACP] (cpd42618) in ModelSEED biochemistry

Formed in:
- (3R)-hydroxy-(9Z)-hexadecenoyl-[ACP] <=> H2O + (2E,9Z)-hexadecadienoyl-[ACP] (rxn53791)
Consumed in:
- NADH + H+ + (2E,9Z)-hexadecadienoyl-[ACP] <=> NAD + (9Z)-hexadecenoyl-[ACP] (rxn53786)